Organism: Escherichia coli K-12 MG1655
General function: cofactor binding

Gene Ontology
Function: cofactor binding

Protein: Uncharacterized protein YccU (yccU, b0965, UniProt P75874)